Relations of Homo sapiens SRSF3 in Comparative Toxicogenomics Database, through Pathway Commons
This database curates links between chemicals and genes. Its gene-to-gene pairs are inferred by rule, often only because both genes are linked to the same chemical, so the cited papers may not show a direct effect.

SRSF3 controls expression of CXCL8 [PMID 24284797]; JUN [PMID 24284797].
SRSF3 has its expression controlled by FGF2 [PMID 37664457]; NOG [PMID 27188386].
SRSF3 has its state changed by AQP7 [PMID 11972053, 32406909]; AQP9 [PMID 11972053, 19341753, 32406909]; AS3MT [PMID 28537708, 32406909]; CTSL [PMID 23968587, 32406909]; GSTO1 [PMID 16930657, 32406909]; OGA; PNP [PMID 12928150, 19248796, 32406909]; SLCO1B1 [PMID 16479312, 32406909]; SRPK1 [PMID 23613995]; SRPK2 [PMID 23613995].
SRSF3 is affected by 14-Deoxy-11,12-didehydroandrographolide [PMID 22101062]; 2,2',4,4'-Tetrabromodiphenyl ether [PMID 19095052, 31675489]; 2,4,6-tribromophenol [PMID 31675489]; 2,4-dibromophenyl 2,4,6-tribromophenyl ether [PMID 31675489]; 3',5'-cyclic UMP; 3,3',5,5'-tetrabromobisphenol A [PMID 31675489]; 3,3',5-triiodo-L-thyronine [PMID 23397585]; 4,4'-sulfonyldiphenol [PMID 31945527]; CD437 [PMID 12958071]; Delta(9)-tetrahydrocannabinol [PMID 18454173]; FR900359 [PMID 37730182]; Gold [PMID 25523186]; N(alpha)-methyl-L-tryptophan [PMID 31054353]; N-methyl-4-phenylpyridinium [PMID 24810058]; Resveratrol [PMID 23557933]; Vincristine [PMID 23649840]; Yessotoxin [PMID 30679557]; acrylamide [PMID 32763439]; all-trans-retinoic acid [PMID 15498508, 16054129]; aristolochic acid A [PMID 33212167]; arsenite(3-) [PMID 32406909]; atrazine [PMID 22378314]; benzo[a]pyrene [PMID 20106945, 21632981]; benzo[a]pyrene diol epoxide I [PMID 19150397, 20018196, 20382639]; bisphenol A [PMID 25181051, 29275510, 30903817, 31675489, 33670352].
SRSF3 is affected by butanal [PMID 26079696]; cadmium atom [PMID 35301059]; cadmium sulfate [PMID 21783983]; cisplatin [PMID 21858171]; copper(II) sulfate [PMID 19549813]; coumestrol [PMID 19167446]; crocidolite asbestos [PMID 29523930]; curcumin [PMID 17198877]; cyclosporin A [PMID 22147139, 25562108]; decabromodiphenyl ether [PMID 31675489]; dicrotophos [PMID 28302478]; dioxygen [PMID 24236059]; disodium selenite [PMID 18175754]; diuron [PMID 35967413]; dorsomorphin [PMID 27188386]; enzyme inhibitor [PMID 23301498]; ethyl methanesulfonate [PMID 23649840]; ethylisopropylamiloride [PMID 17924536]; formaldehyde [PMID 20655997]; hydrogen peroxide [PMID 18951874, 20044591]; ivermectin [PMID 32959892]; lead(0) [PMID 28903495]; methyl methanesulfonate [PMID 23649840]; methylmercury chloride [PMID 28001369]; methylparaben [PMID 31745603].
SRSF3 is affected by ozone [PMID 35430440]; paracetamol [PMID 21420995]; paraquat [PMID 23613995]; phenylmercury acetate [PMID 26272509, 27188386]; pinosylvin [PMID 23333577]; piroxicam [PMID 21858171]; polycyclic arene [PMID 22579512]; quercetin [PMID 21632981]; ribonucleotide; rotenone [PMID 29955902]; sodium arsenite [PMID 24284797, 28589171]; sunitinib [PMID 31533062]; tamibarotene [PMID 15498508]; tert-butyl hydroperoxide [PMID 15336504]; thapsigargin [PMID 22378314]; theophylline [PMID 18951874]; torkinib [PMID 30679557]; tunicamycin [PMID 22378314]; valproic acid [PMID 28001369, 29154799].
SRSF3 is in a complex with G3BP1.